Carmil2 (MGI:MGI:2685431)
Organism: Mus musculus
Type: Gene Ontology causal activity model

Annotated activities:
- Carmil2 acts causally upstream of or within positive regulation of type II interferon production [PMID 23793062]
- Carmil2 acts causally upstream of or within T cell receptor signaling pathway [PMID 23793062]
- Carmil2 acts causally upstream of or within positive regulation of regulatory T cell differentiation [PMID 23793062]
- Carmil2 acts causally upstream of or within thymus development [PMID 23793062]
- Carmil2 acts causally upstream of or within homeostasis of number of cells [PMID 23793062]
- Carmil2 acts causally upstream of or within positive regulation of interleukin-2 production [PMID 24097820]
- Carmil2 acts causally upstream of or within establishment of protein localization [PMID 23793062]
- Carmil2 acts causally upstream of or within positive regulation of T cell proliferation [PMID 23793062]
- Carmil2 has protein binding; input Capza1 [PMID 23793062]
Other statements:
- Carmil2 (located in cell-cell junction) [PMID 23793062]
- Carmil2 (located in cytoplasm) [PMID 23793062]
- Carmil2 (located in immunological synapse) [PMID 23793062]
- Carmil2 (part of F-actin capping protein complex) [PMID 23793062]